Krt18 (MGI:MGI:96692)
GO-CAM causal activity model. Organism: Mus musculus.

Annotated activities:
- Krt18 acts causally upstream of or within hepatocyte apoptotic process [mutant phenotype: PMID 10747083]
- Krt18 acts causally upstream of or within tumor necrosis factor-mediated signaling pathway [genetic interaction: PMID 10747083]
- Krt18 acts causally upstream of or within extrinsic apoptotic signaling pathway [mutant phenotype: PMID 10747083]
- Krt18 has protein binding; input Ltbr [physical interaction: PMID 10747083]
- Krt18 has protein binding; input Tnfrsf1b [physical interaction: PMID 10747083]
Other statements:
- Krt18 (located in cell periphery) [direct assay: PMID 23284756]
- Krt18 (located in intermediate filament) [direct assay: PMID 10747083]
- Krt18 (located in keratin filament) [direct assay: PMID 21930775]